Organism: Homo sapiens
Source: CORUM
Cell line: TRC8-HA-FlPln cells (HEK293)
Purification: anti tag coimmunoprecipitation
Reference: PMID 20068067

Subunits (2):
- INSIG2 (insulin induced gene 2): Insulin-induced gene 2 protein
- RNF139 (ring finger protein 139): E3 ubiquitin-protein ligase RNF139

Complex: INSIG2-RNF139 complex
Functions: protein ubiquitination; negative regulation of translation; lipid homeostasis
